Purine metabolism (salvage)

Organism: Cryptosporidium parvum Iowa II
Source: Library of Apicomplexan Metabolic Pathways (LAMP)

The purine nucleotides are not only required as components of nucleic acids, but also as cofactors of metabolic processes and as a source of energy (ATP). Apicomplexa cannot synthesise purine rings de novo and salvage them from host. The putative transporters involved in the uptake of purine bases and nucleosides from parasitophorous vacuole are present in all apicomplexans including Toxoplasma gondii, Plasmodium falciparum and Cryptosporidium parvum. There were four transporters identified in T. gondii of which three are present in the genome of ME49 strain, whereas all four are present in VEG and GT1 strain genomes. In contrast, a single purine nucleotide transporter is present in Cryptosporidium species. It was identified as an ortholog of the adenosine transporter in C. parvum [1]. Cryptosporidium species possess limited set of enzymes involved in the salvage and inter-conversion of purines. Although an early study suggested the expression of hypoxanthine-xanthine-guanine phosphoribosyltransferase (HXGPRT) and adenine phosphoribosyltransferase (APRT) [2], both these enzymes are absent in all Cryptosporidium genomes sequenced. In addition, the treatment of C. parvum with 6-thioxanthine had no effect strongly suggesting the absence of HXGPRT [3]. All these suggest that adenosine is the only source of purine in Cryptosporidia. Adenosine kinase (AK) is present in the genomes of Cryptosporidia species. The transgenic expression of putative C. parvum adenosine kinase gene complements the enzymatic activity in the T. gondii AK null mutant [3]. The downstream enzymes involved in the inter-conversion of AMP to GMP (IMP dehydrogenase and GMP synthase) are also present in Cryptosporidium parvum and Cryptosporidium hominis. The sensitivity and inhibition of development of C. parvum to IMP dehydrogenase inhibitors such as mycophenolic acid and ribavrin confirms the presence of this enzymatic activity. Unlike mammalian cells and T. gondii, IMP dehydrogenase is a potential drug target in C. parvum as this is the only route of guanine nucleotide synthesis [3].
Nucleoside catabolism

Sources and fates of metabolites:
- substrate Adenosine, from Host
- product dATP/dGTP, used in DNA replication
- substrate ATP/GTP, from Transcription, Many metabolic pathways
- substrate Glutamine, from Glutamate metabolism
- product Glutamate, used in Glutamate metabolism

Enzymes:
- IMP dehydrogenase; EC Number: 1.1.1.205; Gene id: cgd6_20
- Ribonucleotide di-P reductase; EC Number: 1.17.4.1; Gene id: cgd6_690
- Ribonucleotide reductase; EC Number: 1.17.4.1; Gene id: cgd6_1950
- TRX reductase; EC Number: 1.8.1.9; Gene id: cgd2_4320
- Adenosine kinase; EC Number: 2.7.1.20; Gene id: cgd8_2370
- Adenylate kinase; EC Number: 2.7.4.3; Gene id: cgd3_3270
- Adenylate kinase; EC Number: 2.7.4.3; Gene id: cgd5_3360
- Nucleoside-diphosphate kinase; EC Number: 2.7.4.6; Gene id: cgd4_1940
- Nucleoside-diphosphate kinase; EC Number: 2.7.4.6; Gene id: cgd5_1470
- Guanylate kinase; EC Number: 2.7.4.8; Gene id: cgd7_2190
- 5'-nucleotidase; EC Number: 3.1.3.5; Gene id: cgd5_3460
- 3',5'-cyclic-nucleotide phosphodiesterase; EC Number: 3.1.4.17; Gene id: cgd3_2320
- 3',5'-cyclic-nucleotide phosphodiesterase; EC Number: 3.1.4.17; Gene id: cgd6_4020
- 3',5'-cyclic-nucleotide phosphodiesterase; EC Number: 3.1.4.17; Gene id: cgd6_500
- AMP deaminase; EC Number: 3.5.4.6; Gene id: cgd4_1890
- Inorganic diphosphatase; EC Number: 3.6.1.1; Gene id: cgd4_1400
- Ecto-nucleoside triphosphate diphosphohydrolase; EC Number: 3.6.1.15; Gene id: Missing in annotation
- Nucleoside-triphosphate pyrophosphatase; EC Number: 3.6.1.19; Gene id: cgd4_4150
- Apyrase; EC Number: 3.6.1.5; Gene id: cgd6_1570
- Adenylate cyclase; EC Number: 4.6.1.1; Gene id: cgd2_1270
- Adenylate cyclase; EC Number: 4.6.1.1; Gene id: cgd4_3100
- Guanylate cyclase; EC Number: 4.6.1.2; Gene id: cgd3_1110
- GMP synthase; EC Number: 6.3.5.2; Gene id: cgd5_4520
- Equilibrative nucleoside (adenosine) transporter; EC Number: none; Gene id: cgd2_310
